Reaction: L-cysteinyl group + anthraniloyl-CoA = CoA + S-Anthraniloyl-L-cysteinyl-protein
Not balanced or not checked.

The same reaction in each source database:
- KEGG: Anthraniloyl-CoA + L-Cysteinyl-protein <=> S-Anthraniloyl-L-cysteinyl-protein + CoA

Names: anthraniloyl-CoA:malonyl-CoA anthraniloyltransferase; anthraniloyl-CoA anthraniloyltransferase
EC numbers: 2.3.1.262 (anthraniloyl-CoA anthraniloyltransferase)
Source identifiers: KEGG R11586
MetaNetX MNXR163383
